Text mining of the figure suggests these Homo sapiens genes: EIF4E, TSC1, RHEB, MTOR, TSC2, EIF4B, GRB2, IRS1, RAC1, SYK, BCR, CD19, CD37, RBL2, PTEN, BAD, NEB, MDM2

Caption: The PI3K-Akt signalling pathway KEGG plot of pathways associated with DNT
Paper: Single-Cell Transcriptome Reveals the Heterogeneity of T Cells in Mice with Systemic Lupus Erythematosus and Neuronal Inflammation. Zhijie Shi, et al. J Inflamm Res. 2024;17(NA). PMC11675326, F18
Pathway figure: Single-Cell Transcriptome Reveals the Heterogeneity of T Cells in Mice with Systemic Lupus Erythematosus and Neuronal Inflammation
